A KEGG ortholog group

Pathways
  Asthma (map05310)

Diseases
  Eosinophil peroxidase deficiency (H01094)

Functional classification
  Enzymes > 1. Oxidoreductases > 1.11  Acting on a peroxide as acceptor > 1.11.1  Peroxidases > 1.11.1.7  peroxidase

Name of this ortholog: eosinophil peroxidase
KEGG ortholog K10788
Symbol: EPX, EPO
EC: 1.11.1.7

Genes in model organisms
  Homo sapiens (human): EPX
  Mus musculus (house mouse): Epx
  Rattus norvegicus (rat): Epx
  Danio rerio (zebrafish): mpx

Cross-references
  GO: 0004601

References
  Borelli V et al. Human eosinophil peroxidase induces surface alteration, killing, and lysis of Mycobacterium tuberculosis. Infect Immun 71:605-13 (2003) doi:10.1128/iai.71.2.605-613.2003
